Organism: Mus musculus

Ligands in cell-cell communication lists:
[this receptor]: listed by CellChatDB v2; PCDH signalling; cell-cell contact; PMID 35253643, 32694982

Receptor: Pcdha3